Pathway figure: Cellular Mechanisms of Liver Fibrosis
Paper: Cellular Mechanisms of Liver Fibrosis. Pragyan Acharya, et al. Front Pharmacol. 2021;12:671640. PMC8134740, F2
Automatic matches of the figure's words to Mus musculus gene names (unchecked): H20, H2, oh

Caption: Alcohol metabolism in the liver. Three pathways are involved in alcohol metabolism and all of them converge on the oxidation of ethanol to acetaldehyde. Acetaldehyde is further converted to acetate by aldehyde dehydrogenase in the mitochondria. Acetate can be rapidly oxidized into CO2 and H2O by peripheral tissues, or can be diverted to the tri-carboxylic acid (TCA) pathway. The oxidation of ethanol to acetaldehyde by microsomal ethanol oxidation system (MEOS) occurs in the smooth endoplasmic reticulum and changes the NADPH/NADP ratio which in turn influences the regeneration of glutathione thereby increasing cellular oxidative stress. The alcohol dehydrogenase pathway is the major pathway and occurs in the cytosol, generating large amounts of NADH. NADH in turn inhibits TCA cycle enzymes and leads to accumulation of acetyl CoA and increase in ketone body generation and acidosis. NADH also inhibits fatty acid oxidation leading to accumulation of fats and causing “fatty liver.” A combination of the above factors leads to tissue injury and activation of the fibrogenic pathway.
